Causal activity model. Organism: Homo sapiens.

1. cysteine-type endopeptidase activity, enabled by CASP3 [direct assay: PMID 33725486]
   input: XKR4 [PMID 33725486]
   part of: protein processing (part of execution phase of apoptosis) [PMID 33725486]
   directly positively regulates (+) step 5 (XKR4 phospholipid scramblase activity) [direct assay: PMID 18723680]
2. phosphatidylserine binding, enabled by TIMD4 [direct assay: PMID 18082433]
   input: 3-sn-phosphatidyl-L-serine(1-) (located in external side of plasma membrane) [PMID 18082433]
   occurs in: plasma membrane (part of macrophage) [PMID 32640697]
   part of: apoptotic cell clearance [PMID 18082433]
3. cysteine-type endopeptidase activity, enabled by CASP3 [direct assay: PMID 33725486]
   input: XRCC4 [PMID 33725486]
   part of: protein processing (part of execution phase of apoptosis) [PMID 33725486]
   directly positively regulates (+) step 4 (XRCC4 enzyme activator activity) [direct assay: PMID 33725486]
4. enzyme activator activity, enabled by XRCC4 [direct assay: PMID 33725486]
   input: XKR4 [PMID 33725486]
   occurs in: cytoplasm [PMID 33725486]
   part of: positive regulation of phosphatidylserine exposure on apoptotic cell surface [PMID 33725486]
   directly positively regulates (+) step 5 (XKR4 phospholipid scramblase activity) [direct assay: PMID 33725486]
5. phospholipid scramblase activity, enabled by XKR4 [direct assay: PMID 33725486]
   3-sn-phosphatidyl-L-serine(1-) (located in cytoplasmic side of plasma membrane) => 3-sn-phosphatidyl-L-serine(1-) (located in external side of plasma membrane) [PMID 25231987]
   occurs in: plasma membrane [GO_REF:0000024]
   part of: phosphatidylserine exposure on apoptotic cell surface [PMID 33725486]

Gene products: CASP3, TIMD4, XKR4, XRCC4

Model: XKR4 promotes phosphatidylserine exposure on apoptotic cell surface following activation by a cleavage product of XRCC4 and CASP3 (Human).